One subsystem of iECABU_c1320, a genome-scale metabolic model of Escherichia coli ABU 83972: 14 reactions and 25 genes.

reaction | equation | compartment | EC | gene rule | PMID
Alanyl aminopeptidase (cys-gly) | Cys Gly + H2O → L-Cysteine + Glycine | cytosol | 3.4.11.2, 3.4.13.18, 3.4.11.23, 3.4.11.1, 3.4.13.- | pepD [ECABU_c03370] or pepN [ECABU_c09710] or pepA [ECABU_c48250] or pepB [ECABU_c28290] | -
Cysteine Desulfhydrase | L-Cysteine + H2O → Hydrogen sulfide + Ammonium + Pyruvate | cytosol | 4.4.1.28, 4.4.1.8, 4.4.1.1 | tnaA [ECABU_c41910] or metC [ECABU_c34110] | -
Cysteine synthase | O-Acetyl-L-serine + Hydrogen sulfide → Acetate + L-Cysteine + H+ | cytosol | 2.5.1.47, 2.5.1.65 | cysK [ECABU_c27350] or cysM [ECABU_c27410] | -
D-cysteine desulfhydrase | D-Cysteine + H2O → Hydrogen sulfide + Ammonium + Pyruvate | cytosol | 4.4.1.15 | dcyD [ECABU_c21790] | -
L-cysteine sulfinic acid desulfurase | 3-Sulfino-L-alanine + 2 H+ → L-Alanine + Sulfur dioxide | cytosol | 4.1.1.12, 4.4.1.1 | csdA [ECABU_c30810] | -
3-mercaptopyruvate sulfurtransferase | Hydrogen cyanide + Mercaptopyruvate → H+ + Pyruvate + Thiocyanate | cytosol | 2.8.1.2 | sseA [ECABU_c28270] | -
Sulfate adenyltransferase | ATP + GTP + H2O + Sulfate → Adenosine 5'-phosphosulfate + GDP + Phosphate + Diphosphate | cytosol | 2.7.7.4 | cysN [ECABU_c30260] and cysD [ECABU_c30270] | -
Adenylyl-sulfate kinase | Adenosine 5'-phosphosulfate + ATP → ADP + H+ + 3'-Phosphoadenylyl sulfate | cytosol | 2.7.1.25 | cysC [ECABU_c30250] | -
Phosphoadenylyl-sulfate reductase (thioredoxin) | 3'-Phosphoadenylyl sulfate + Reduced thioredoxin → 2 H+ + Adenosine 3',5'-bisphosphate + Sulfite + Oxidized thioredoxin | cytosol | 1.8.4.8 | (cysH [ECABU_c30290] and trxC [ECABU_c28840]) or (cysH [ECABU_c30290] and trxA [ECABU_c42610]) | -
3',5'-bisphosphate nucleotidase | H2O + Adenosine 3',5'-bisphosphate → AMP + Phosphate | cytosol | 3.1.3.7, 3.1.3.97 | cysQ [ECABU_c47840] | -
Sulfite reductase (NADPH2) | 5 H+ + 3 NADPH + Sulfite → 3 H2O + Hydrogen sulfide + 3 NADP+ | cytosol | 1.8.1.2 | cysI [ECABU_c30300] and cysJ [ECABU_c30310] | -
Phosphoadenylyl-sulfate reductase (glutaredoxin) | Glutaredoxin (reduced) + 3'-Phosphoadenylyl sulfate → Glutaredoxin (oxidized) + 2 H+ + Adenosine 3',5'-bisphosphate + Sulfite | cytosol | 1.8.4.8 | (cysH [ECABU_c30290] and grxA [ECABU_c08900]) or (cysH [ECABU_c30290] and ECABU_c12780) or (cysH [ECABU_c30290] and ydhD [ECABU_c19070]) or (cysH [ECABU_c30290] and grxC [ECABU_c40510]) | -
Serine O-acetyltransferase | Acetyl-CoA + L-Serine ⇌ O-Acetyl-L-serine + CoA | cytosol | 2.3.1.30 | cysE [ECABU_c40480] | -
S-sulfo-L-cysteine sulfite lyase | 2 Reduced glutathione + S-Sulfo-L-cysteine → L-Cysteine + Oxidized glutathione + H+ + Sulfite | cytosol | - | - | -

Genes: cysC, pepD, pepN, pepA, pepB, cysQ, dcyD, tnaA, metC, cysK, cysM, csdA, sseA, cysH, trxC, trxA, grxA, ECABU_c12780, ydhD, grxC, cysN, cysD, cysE, cysI, cysJ

Subsystem: Cysteine Metabolism